RPL29P6 (Homo sapiens): relations recorded in Comparative Toxicogenomics Database

RPL29P6 is affected by chloropicrin [PMID 26352163]; temozolomide [PMID 31758290].